(S)-3-Hydroxy-2-methyl-butanoyl-CoA = 2-Methylbut-2-enoyl-CoA + H2O ( Valine,Leucine and Isoleucine degradation )
Source: INOH, through Pathway Commons. Organism: Homo sapiens.
These relations were computed from reaction records, so a cited paper may support only one of the underlying steps. Where INOH names a whole class, such as kinases, every member is listed, tested or not.

Network:
- Each of (S)-3-Hydroxy-2-methyl-butanoyl-CoA, 2-methylcrotonoyl-CoA is consumed under control of ECHS1, EHHADH, HADHA.
- (S)-3-Hydroxy-2-methyl-butanoyl-CoA is used to produce 2-methylcrotonoyl-CoA.
- 2-methylcrotonoyl-CoA is used to produce (S)-3-Hydroxy-2-methyl-butanoyl-CoA.
- Each of ECHS1, EHHADH, HADHA controls production of (S)-3-Hydroxy-2-methyl-butanoyl-CoA, 2-methylcrotonoyl-CoA.

Genes (3): ECHS1, EHHADH, HADHA
Small molecules (2): (S)-3-Hydroxy-2-methyl-butanoyl-CoA; 2-methylcrotonoyl-CoA